MNXR175191: xenobiotic-transporting ATPase

Reaction: oleandomycin [side 1] + H(+) [side 2] + ADP [side 2] + phosphate [side 2] = oleandomycin [side 2] + ATP [side 2] + H2O [side 2]
Mass and charge balanced. Transport between compartments.
Compounds:
- oleandomycin (MNXM1103066; chebi:57933), C35H62NO12, charge 1, SMILES CO[C@H]1C[C@H](O[C@H]2[C@H](C)[C@@H](O[C@@H]3O[C@H](C)C[C@H]([NH+](C)C)[C@H]3O)[C@@H](C)C[C@@]3(CO3)C(=O)[C@H](C)[C@@H](O)[C@@H](C)[C@@H](C)OC(=O)[C@@H]2C)O[C@@H](C)[C@@H]1O
- H(+) (MNXM1; mnx:PROTON), H, charge 1, SMILES [H+]
- ADP (MNXM40333; chebi:456216), C10H12N5O10P2, charge -3, SMILES NC1=NC=NC2=C1N=CN2[C@@H]1O[C@H](COP(=O)([O-])OP(=O)([O-])[O-])[C@@H](O)[C@H]1O
- phosphate (MNXM9; chebi:43474), HO4P, charge -2, SMILES [H]OP(=O)([O-])[O-]
- ATP (MNXM3; chebi:30616), C10H12N5O13P3, charge -4, SMILES NC1=NC=NC2=C1N=CN2[C@@H]1O[C@H](COP(=O)([O-])OP(=O)([O-])OP(=O)([O-])[O-])[C@@H](O)[C@H]1O
- H2O (WATER; mnx:WATER), H2O, charge 0, SMILES [H]O[H]
EC numbers: 3.6.3.44 (Transferred entry: 7.6.2.2)

The same reaction in each source database:
- ModelSEED rxn18889 (xenobiotic-transporting ATPase; 3.6.3.44-RXN.ce.metaexp.OLEANDOMYCIN_OLEANDOMYCIN; ATP phosphohydrolase (steroid-exporting); ATP phosphohydrolase (xenobiotic-exporting); MDR protein; P-glycoprotein; PDR protein; multidrug-resistance protein; pleiotropic-drug-resistance protein; steroid-transporting ATPase): H2O [inside] + ATP [inside] + Romicil [inside] = ADP [inside] + Phosphate [inside] + H+ [inside] + Romicil [outside]
